The Bacterial/Archaeal Nanocompartment Encapsulin Shell Protein4 (BANC-SP4) Family (TC 1.S.9)
============================================================

Transporter Classification Database family. Class 1: Channels/Pores; subclass 1.S: .

The Bacterial/Archaeal Nanocompartment Encapsulin Shell Protein4 (BANC-SP4) Family The BANC-SP4 family is represented by the encapsulin, EncD. It is a cargo protein of a type 1 encapsulin nanocompartment. It may help nucleate Fe atoms in the interior of the encapsulin nanocompartment and is present in about 47 copies/encapsulin nanocompartment (McHugh et al. 2014).